EC 2.3.1.133: shikimate O-hydroxycinnamoyltransferase

Class: Transferases (EC 2.-.-.-) > Acyltransferases (EC 2.3.-.-) > Transferring groups other than amino-acyl groups (EC 2.3.1.-)
Reaction catalysed:
- shikimate + 4-coumaroyl-CoA = trans-4-coumaroylshikimate + CoA
Rhea reactions: shikimate + 4-coumaroyl-CoA = trans-4-coumaroylshikimate + CoA (RHEA:12124)
Comments:
- Caffeoyl-CoA, feruloyl-CoA and sinapoyl-CoA can also act as donors, more slowly.

Swiss-Prot proteins (2 in 2 organisms):
- Arabidopsis thaliana (Mouse-ear cress): HST (Q9FI78)
- Nicotiana tabacum (Common tobacco): HST (Q8GSM7)
